# PLK2
Type: protein
Organism: Homo sapiens
Identifier: Q9NYY3
Protein name: Serine/threonine-protein kinase PLK2

Curated causal relations that act on it:
1. DYRK1A (Dual specificity tyrosine-phosphorylation-regulated kinase 1A) stabilizes PLK2 by phosphorylation at Ser358 (VPDFHLSsPAKNFFK).
  Evidence (PMID 37387444; Homo sapiens, HEK-293 cell): In the present study, it was demonstrated that dual specificity tyrosine-phosphorylation-regulated kinase 1A (DYRK1A) interacts with and phosphorylates PLK2 at Ser358. DYRK1A-mediated phosphorylation of PLK2 increases its protein stability.
2. VPS18 (Vacuolar protein sorting-associated protein 18 homolog) destabilizes PLK2 by ubiquitination.
  Evidence (PMID 16203730; Homo sapiens, HEK-293 cell): VPS18 Ubiquitylates SNK in Vitro and in Vivo. The ubiquitylation of proteins by hVPS18 was selectively mediated by UbcH4.